Reaction: L-Glutamine + Chorismate <-> L-Glutamate + 4-Amino-4-deoxychorismate (SABIO-RK)

Arabidopsis thaliana: aminodeoxychorismate synthase (EC 2.6.1.85).
  Chorismate + L-Glutamine => 4-Amino-4-deoxychorismate + L-Glutamate; rate law Partial competitive inhibition; recombinant; pH 8, 37 °C; concentration(Methotrexate) 0 to 0.0005 M, concentration(L-Glutamine) 0.0005 to 0.005 M, concentration(Chorismate) 5e-05 M, Ki(Methotrexate) 1e-05 ± 3e-06 M
Arabidopsis thaliana: aminodeoxychorismate synthase (EC 2.6.1.85), ADCS (Q8LPN3). Source: Folate synthesis in plants: purification, kinetic properties, and inhibition of aminodeoxychorismate synthase (PMID 16466344).
  L-Glutamine + Chorismate => L-Glutamate + 4-Amino-4-deoxychorismate; rate law Michaelis-Menten; recombinant; pH 8, 37 °C; concentration(Chorismate) 5e-05 M, kcat/Km(L-Glutamine) 250 M^-1 s^-1, concentration(L-Glutamine) 1e-05 to 0.005 M, kcat 0.15 s^-1, Vmax 1.5e-06 ± 1.667e-07 mol s^-1 g^-1, Km(L-Glutamine) 0.0006 ± 0.0001 M, concentration(unknown compound) 1.5e-07 to 2e-07 M
  Chorismate + L-Glutamine => L-Glutamate + 4-Amino-4-deoxychorismate; rate law Michaelis-Menten; recombinant; pH 8, 37 °C; kcat 0.045 s^-1, kcat/Km(Chorismate) 1.6e+04 M^-1 s^-1, Vmax 5.333e-07 ± 1.667e-07 mol s^-1 g^-1, concentration(L-Glutamine) 0.00025 M, Km(Chorismate) 2.8e-06 ± 3e-07 M, concentration(Chorismate) 0 to 5e-05 M, concentration(unknown compound) 1.5e-07 to 2e-07 M
  Chorismate + L-Glutamine => L-Glutamate + 4-Amino-4-deoxychorismate; rate law Michaelis-Menten; recombinant; pH 8, 37 °C; kcat/Km(Chorismate) 1e+05 M^-1 s^-1, concentration(Chorismate) 0 to 5e-05 M, kcat 0.15 s^-1, Km(Chorismate) 1.3e-06 ± 2e-07 M, concentration(unknown compound) 1.5e-07 to 2e-07 M, concentration(L-Glutamine) 0.005 M, Vmax 1.5e-06 ± 1.667e-07 mol s^-1 g^-1
  Chorismate + L-Glutamine => 4-Amino-4-deoxychorismate + L-Glutamate; inhibited by Folate; rate law Partial competitive inhibition; recombinant; pH 8, 37 °C; concentration(Chorismate) 5e-05 M, concentration(L-Glutamine) 0.0005 to 0.005 M, Ki(Folate) 0.003 ± 0.0005 M
  Chorismate + L-Glutamine => 4-Amino-4-deoxychorismate + L-Glutamate; inhibited by 7,8-Dihydropterin; rate law Partial competitive inhibition; recombinant; pH 8, 37 °C; Ki(7,8-Dihydropterin) 3e-05 ± 1e-05 M, concentration(Chorismate) 5e-05 M, concentration(L-Glutamine) 0.0005 to 0.005 M
  Chorismate + L-Glutamine => 4-Amino-4-deoxychorismate + L-Glutamate; inhibited by Dihydropteroate; rate law Partial competitive inhibition; recombinant; pH 8, 37 °C; concentration(Chorismate) 5e-05 M, Ki(Dihydropteroate) 1.5e-05 ± 5e-06 M, concentration(L-Glutamine) 0.0005 to 0.005 M
  Chorismate + L-Glutamine => L-Glutamate + 4-Amino-4-deoxychorismate; inhibited by 7,8-Dihydropteroylpentaglutamate; rate law Partial competitive inhibition; recombinant; pH 8, 37 °C; concentration(Chorismate) 5e-05 M, concentration(L-Glutamine) 0.0005 to 0.005 M, Ki(7,8-Dihydropteroylpentaglutamate) 8e-06 ± 3e-06 M
  L-Glutamine + Chorismate => 4-Amino-4-deoxychorismate + L-Glutamate; inhibited by Dihydrofolate; rate law Partial competitive inhibition; recombinant; pH 8, 37 °C; concentration(Chorismate) 5e-05 M, concentration(L-Glutamine) 0.0005 to 0.005 M, concentration(Dihydrofolate) 0 to 0.0001 M, Ki(Dihydrofolate) 1e-05 ± 3e-06 M
Escherichia coli: aminodeoxychorismate synthase (EC 2.6.1.85), pabA (P00903), pabB (P05041). Source: Kinetic characterization of 4-amino 4-deoxychorismate synthase from Escherichia coli (PMID 7592344).
  L-Glutamine + Chorismate => 4-Amino-4-deoxychorismate + L-Glutamate; rate law Michaelis-Menten; recombinant; pH 7.5, 37 °C; concentration(Chorismate) 5e-06 to 0.0001 M, concentration(unknown compound) 1.667e-05 to 3.883e-05 katal l^-1, concentration(unknown compound) 0.0006667 katal l^-1, Km(Chorismate) 4.2e-06 ± 1.4e-06 M, concentration(L-Glutamine) 0.005 M
  L-Glutamine + Chorismate => 4-Amino-4-deoxychorismate + L-Glutamate; rate law Michaelis-Menten; recombinant; pH 7.5, 37 °C; Km(L-Glutamine) 0.0016 ± 0.0004 M, concentration(unknown compound) 1.667e-05 to 3.883e-05 katal l^-1, concentration(Chorismate) 0.0001 M, concentration(unknown compound) 0.0006667 katal l^-1, concentration(L-Glutamine) 0.00077 to 0.01 M
  Chorismate + L-Glutamine => L-Glutamate + 4-Amino-4-deoxychorismate; inhibited by 6-Diazo-5-oxo-L-norleucine; rate law Uncompetitive inhibition; recombinant; pH 7.5, 37 °C; concentration(Chorismate) 5e-06 to 0.0001 M, concentration(L-Glutamine) 0.0025 M, concentration(unknown compound) 1.667e-05 to 3.883e-05 katal l^-1, concentration(unknown compound) 0.0006667 katal l^-1, Ki(6-Diazo-5-oxo-L-norleucine) 0.000385 M
  L-Glutamine + Chorismate => 4-Amino-4-deoxychorismate + L-Glutamate; inhibited by 6-Diazo-5-oxo-L-norleucine; rate law Competitive inhibition; recombinant; pH 7.5, 37 °C; concentration(unknown compound) 0.0006667 katal l^-1, concentration(L-Glutamine) 0.00077 to 0.01 M, concentration(unknown compound) 1.667e-05 to 3.883e-05 katal l^-1, Ki(6-Diazo-5-oxo-L-norleucine) 0.000385 M, concentration(Chorismate) 0.0001 M
Escherichia coli: aminodeoxychorismate synthase (EC 2.6.1.85), pabA (P00903), pabB (P05041), pabA (P00903). Source: Conservation of mechanism in three chorismate-utilizing enzymes (PMID 14982443).
  Chorismate + L-Glutamine => L-Glutamate + 4-Amino-4-deoxychorismate
  values for wildtype, pH 8.5, 25.0 °C: Km(Chorismate) 1.3e-05 M, kcat(Chorismate) 0.53 s^-1
Escherichia coli: aminodeoxychorismate synthase (EC 2.6.1.85), pabA (P00903), pabB (P05041), pabA (P00903). Source: Direct detection and kinetic analysis of covalent intermediate formation in the 4-amino-4-deoxychorismate synthase catalyzed reaction (PMID 16605270).
  L-Glutamine + Chorismate => 4-Amino-4-deoxychorismate + L-Glutamate; recombinant; pH 8.5, 25 °C; concentration(L-Glutamine) 0.02 M, kcat 0.53 ± 0.02 s^-1, concentration(Chorismate) 0.001 M
  Chorismate + L-Glutamine => L-Glutamate + 4-Amino-4-deoxychorismate; activated by Acetate
  L-Glutamine + Chorismate => L-Glutamate + 4-Amino-4-deoxychorismate; recombinant; pH 8.5, 25 °C; concentration(Chorismate) 0.001 M, concentration(L-Glutamine) 0.02 M, kcat 0.000114 s^-1
Escherichia coli: aminodeoxychorismate synthase (EC 2.6.1.85), pabA (P00903), pabB (P05041), pabB (P05041). Source: Conservation of mechanism in three chorismate-utilizing enzymes (PMID 14982443).
  L-Glutamine + Chorismate => 4-Amino-4-deoxychorismate + L-Glutamate; recombinant; pH 8.5, 25 °C; concentration(L-Glutamine) 0.02 M, Km(Chorismate) 1.3e-05 ± 1e-06 M, kcat 0.53 ± 0.02 s^-1
  Chorismate + L-Glutamine => 4-Amino-4-deoxychorismate + L-Glutamate
Escherichia coli: aminodeoxychorismate synthase (EC 2.6.1.85), pabA (P00903), pabB (P05041), pabB (P05041). Source: Direct detection and kinetic analysis of covalent intermediate formation in the 4-amino-4-deoxychorismate synthase catalyzed reaction (PMID 16605270).
  L-Glutamine + Chorismate => L-Glutamate + 4-Amino-4-deoxychorismate
  L-Glutamine + Chorismate => 4-Amino-4-deoxychorismate + L-Glutamate
  values for mutant E258A, pH 8.5, 25.0 °C: Km(Acetate) 0.214 M, kcat(Acetate) 0.0012 s^-1
Escherichia coli: aminodeoxychorismate synthase (EC 2.6.1.85), pabB (P05041), pabA (P00903).
  L-Glutamine + Chorismate => L-Glutamate + 4-Amino-4-deoxychorismate; recombinant; pH 7, 25 °C; kcat 0.6 ± 0.1 s^-1, concentration(L-Glutamine) 0.02 M, concentration(unknown compound) 1.5e-06 M, Km(Chorismate) 2.09e-05 ± 5.1e-06 M, concentration(Chorismate) 9e-05 to 0.00011 M, kcat/Km(Chorismate) 2.7e+04 M^-1 s^-1, concentration(unknown compound) 5e-07 M
Pseudomonas putida: aminodeoxychorismate synthase (EC 2.6.1.85), pabA (Q88QR8).
  Chorismate + L-Glutamine => L-Glutamate + 4-Amino-4-deoxychorismate; recombinant; pH 7, 25 °C; kcat 0.2 ± 0.02 s^-1, concentration(unknown compound) 5e-07 M, kcat/Km(Chorismate) 6700 M^-1 s^-1, concentration(Chorismate) 9e-05 to 0.00011 M, Km(Chorismate) 3.33e-05 ± 2.3e-06 M, concentration(L-Glutamine) 0.02 M, concentration(unknown compound) 1.5e-06 M